Pathway figure: Positive and negative effects of GPC3 on its two main signaling pathways
Paper: Can glypican-3 be a disease-specific biomarker?. Chaolei Chen, et al. Clin Transl Med. 2017;6:18. PMC5433957, F1
Automatic matches of the figure's words to Homo sapiens gene names (unchecked): GPC3, KIF7, SUFU, GLI2, GLI3, GLI1, CTNNB1, JUN, ATF2, ELK1, STAT1, SMAD4
Automatic matches of the figure's words to Mus musculus gene names (unchecked): Gpc3, Kif7, Sufu, Gli2, Gli3, Gli1, Ctnnb1, Jun, Stat1, Smad4

Caption: Positive and negative effects of GPC3 on its two main signaling pathways. In the Wnt signaling pathway (left), GPC3 suppresses canonical Wnt signaling pathway (Wnt/β-catenin) while motivating the activation of non-canonical Wnt signaling pathway (Wnt/JNK). In the Hedgehog (Hh) signaling pathway (right), this signaling pathway can be triggered by combination of Hh and the receptor Patched (Ptc) which leads to the inhibition of Ptc on Smoothened. GPC3 competes with Ptc for Hh binding
